Increase, TDP-43 aggregation leads to Increase, Mitochondrial dysfunction
Key event relationship 3858, AOP-Wiki
Upstream event: Increase, TDP-43 aggregation
Downstream event: Increase, Mitochondrial dysfunction

Part of:
- Increase in reactive oxygen species (ROS) leading to human amyotrophic lateral sclerosis (ALS) (AOP 636)